5-HT1B receptor
Class: G protein-coupled receptor
Family: 5-Hydroxytryptamine receptors
Genes: human HTR1B; mouse Htr1b; rat Htr1b

Ligands:
1. Endogenous: 5-hydroxytryptamine (agonist, full agonist; pKd 7.5-8.4; human; PMID 1565658, 8863519)
2. Endogenous: 5-hydroxytryptamine (agonist, full agonist; pKi 7.4-9.0; human; PMID 10431754, 1565658, 9208142, 9776361, 11040052, 8957260)
3. Endogenous: 5-hydroxytryptamine (agonist, full agonist; pKi 8.1; mouse; PMID 1557407)
4. Endogenous: tryptamine (agonist, full agonist; pKi 6.3; human; PMID 1565658)
5. Approved drug: almotriptan (agonist; pIC50 7.9; human; PMID 11134654)
6. Approved drug: aripiprazole (agonist, full agonist; pKi 6.1; human; PMID 12784105)
7. Approved drug: asenapine (agonist, full agonist; pKi 8.1; human; PMID 8935801)
8. Approved drug: bromocriptine (agonist, partial agonist; pKi 6.5; human; PMID 12388666)
9. Approved drug: cabergoline (agonist, full agonist; pKi 6.3; human; PMID 12388666)
10. Approved drug: clozapine (agonist, full agonist; pKi 6.2; human; PMID 8935801)
11. Approved drug: dihydroergotamine (agonist, full agonist; pKi 8.0-9.2; human; PMID 8863519, 8967979)
12. Approved drug: eletriptan (agonist, full agonist; pKi 8.0; human; PMID 10193663)
13. Approved drug: frovatriptan (agonist; pKi 8.0; human; PMID 9986723)
14. Approved drug: lisuride (agonist, partial agonist; pKi 7.7; human; PMID 12388666)
15. Approved drug: naratriptan (agonist, partial agonist; pKi 8.1; human; PMID 10193663)
16. Approved drug: olanzapine (agonist, full agonist; pKi 6.3; human; PMID 8935801)
17. Approved drug: oxymetazoline (agonist, full agonist; pKi 9.5; human; PMID 9632357)
18. Approved drug: pergolide (agonist, full agonist; pKi 6.6; human; PMID 12388666)
19. Approved drug: rizatriptan (agonist, partial agonist; pKi 6.9; human; PMID 10193663)
20. Approved drug: sumatriptan (agonist, partial agonist; pKi 6.5-8.1; human; PMID 10611634, 10193663, 1565658, 8863519, 10513577, 11040052, 8967979)
21. Approved drug: terguride (agonist, partial agonist; pKi 6.6; human; PMID 12388666)
22. Approved drug: vortioxetine (agonist, partial agonist, non-selective; pKi 7.5; human; PMID 21486038)
23. Approved drug: xanomeline (agonist, full agonist; pKi 7.3; human; PMID 9884068)
24. Approved drug: ziprasidone (agonist, full agonist; pKi 8.3; human; PMID 8935801)
25. Approved drug: zolmitriptan (agonist, partial agonist; pKi 7.7; human; PMID 10193663)
26. Approved drug: ketanserin (antagonist; pKi 8.3; mouse; PMID 1557407)
27. Approved drug: ketanserin (antagonist; pIC50 5.2-5.4; human; PMID 9303569, 9605573)
28. Approved drug: methysergide (antagonist; pKi 6.6-7.6; human; PMID 1565658, 8863519)
29. Approved drug: mianserin (antagonist; pKi 8.3; mouse; PMID 1557407)
30. Approved drug: risperidone (antagonist; pKi 6.6-7.3; human; PMID 8935801, 9605573, 18308814)
31. Approved drug: sertindole (antagonist; pKi 7.0; human; PMID 8935801)
32. Approved drug: yohimbine (antagonist; pKi 6.8-7.6; human; PMID 10611634, 1565658)
33. Approved drug: yohimbine (antagonist; pKi 8.3; mouse; PMID 1557407)
34. Approved drug: zotepine (antagonist; pKi 7.2; human; PMID 8935801)
35. 1-naphthylpiperazine (agonist, full agonist; pKi 7.7-7.9; human; PMID 9397179, 1565658, 8863519)
36. 2-methyl-5-HT (agonist, full agonist; pKi 6.1; human; PMID 1565658)
37. 5-(nonyloxy)-tryptamine (agonist, full agonist; pKi 8.2; human; PMID 10513577)
38. 5-CT (agonist, full agonist; pKi 7.7-8.8; human; PMID 1565658, 8863519)
39. 5-CT (agonist, full agonist; pKi 8.1; mouse; PMID 1557407)
40. 5-MeOT (agonist, full agonist; pKi 7.3-7.5; human; PMID 1565658, 8863519)
41. 7-methoxy-1-naphthylpiperazine (agonist, full agonist; pKi 8.7; human; PMID 9397179)
42. 8-OH-DPAT (agonist, full agonist; pIC50 6.2; human; PMID 9303569)
43. BMS 181,101 (agonist, partial agonist; pKi 7.6-8.1; human; PMID 11040052)
44. BRL-15572 (agonist, partial agonist; pKi 6.1; human; PMID 9303567)
45. CGS-12066 (agonist, full agonist; pKi 8.1-8.7; human; PMID 1565658, 10513577)
46. CP-122288 (agonist, full agonist; pIC50 7.6; human; PMID 9303569)
47. CP94253 (agonist, full agonist, selective; pKi 8.7; human)
48. GR 127935 (agonist, partial agonist; pKi 9.0-9.8; human; PMID 9397179, 9303567, 9776361, 8957260, 9548813)
49. L-694,247 (agonist, full agonist; pKi 9.2; human; PMID 10513577)
50. L-772,405 (agonist, full agonist; pIC50 6.8; human; PMID 10585208)
51. L-775,606 (agonist, partial agonist; pKi 6.3-6.9; human; PMID 11040052)
52. LY344864 (agonist, full agonist; pKi 6.3; human; PMID 9395253)
53. RU 24969 (agonist, full agonist; pKi 8.1; human; PMID 1557407)
54. SB 216641 (agonist, partial agonist; pKi 9.0; human; PMID 9303567)
55. TFMPP (agonist, full agonist; pKi 6.2-6.9; human; PMID 1565658, 8863519)
56. [11C]AZ10419369 (agonist, partial agonist; human; PMID 20424633)
57. [125I]GTI (agonist; pKd 8.9; rat; PMID 1738002, 8361548)
58. [3H]8-OH-DPAT (agonist, full agonist; pKd 8.9; human; PMID 10431754)
59. [3H]N-methyl-AZ10419369 (agonist, partial agonist; pKd 9.4; human; PMID 19401496)
60. [3H]alniditan (agonist, full agonist; pKd 8.6-9.0; human; PMID 9605573)
61. [3H]eletriptan (agonist, partial agonist; pKd 8.5; human; PMID 10193663)
62. [3H]sumatriptan (agonist, partial agonist; pKd 8.0; human; PMID 10193663)
63. alniditan (agonist, full agonist; pKi 8.8-9.0; human; PMID 8967979)
64. avitriptan (agonist; pKi 7.4; rat; PMID 9050026)
65. avitriptan (agonist; pKi 7.7; human; PMID 9050026)
66. capeserod (agonist, partial agonist; pKi 5.3; human; PMID 12130738)
67. dipropyl-5-CT (agonist, full agonist; pKi 7.4; human; PMID 1565658)
68. donitriptan (agonist, full agonist; pKi 9.4; human; PMID 10381763)
69. donitriptan (agonist, partial agonist; pKi 9.7; rat; PMID 10381763)
70. lysergol (agonist, full agonist; pKi 7.5-8.9; human; PMID 1565658, 8863519)
71. roxindole (agonist, partial agonist; pKi 5.8-6.0; human; PMID 10431754, 12388666)
72. 5-HT-moduline (allosteric modulator, negative; pIC50 11.0; human; PMID 9774213)
73. (+)-WAY 100135 (antagonist; pKi 5.8; human; PMID 9208142)
74. (R)-flurocarazolol (antagonist; pKi 6.1; human; PMID 11512051)
75. (S)-flurocarazolol (antagonist; pKi 6.5; human; PMID 11512051)
76. 5-OH-DPAT (antagonist; pKi 8.4; mouse; PMID 1557407)
77. 9-OH-risperidone (antagonist; pKi 6.8; human; PMID 8935801)
78. GR 127935 (antagonist; pKi 9.2; human; PMID 10513577)
79. GR-55562 (antagonist; pKi 7.5; human; PMID 10513577)
80. GR-55562 (antagonist, selective; pKB 7.4; human; PMID 11888546)
81. NAS-181 free base (antagonist, selective; pKi 7.3; rat; PMID 9599242)
82. S33084 (antagonist; pKi 6.1; human; PMID 10869410)
83. SB 224289 (antagonist, inverse agonist, selective; pKi 8.2-8.6; human; PMID 9776361, 11040052, 9548813)
84. SB 272183 (antagonist; pKi 8.1; human; PMID 11454652)
85. SB 649915 (antagonist; pKi 8.0; human; PMID 15887956)
86. SB 714786 (antagonist; pKi 6.7; human; PMID 15887956)
87. SB236057 (antagonist, inverse agonist, selective; pKi 8.2; human; PMID 10443589)
88. [3H]GR 125,743 (antagonist, selective; pKd 8.6-9.2; human; PMID 10513577, 10452531)
89. cyanopindolol (antagonist; pKi 8.1; mouse; PMID 1557407)
90. espindolol (antagonist; pKi 8.1; mouse; PMID 1557407)
91. metergoline (antagonist; pKi 7.2; human; PMID 8863519)
92. methiothepin (antagonist, inverse agonist; pKi 7.1-8.5; human; PMID 8863519, 10513577, 11040052, 8957260)
93. ocaperidone (antagonist; pIC50 6.9-7.2; human; PMID 9605573)
94. pipamperone (antagonist; pKi 6.2; human; PMID 8935801)
95. rauwolscine (antagonist; pKi 6.5-7.4; human; PMID 1565658, 8863519)
96. ritanserin (antagonist; pIC50 6.0-6.5; human; PMID 9303569, 9605573)
97. spiperone (antagonist; pKi 8.3; mouse; PMID 1557407)